Dicyclomine
KEGG compound C06951
Also called: Dicycloverin

Properties:
- Formula: C19H35NO2
- Exact mass: 309.2668
- Mol weight: 309.4867

Comment:
- Same as: D07820

Cross-references:
- CAS: 77-19-0
- PubChem: 9166
- ChEBI: 4514
- NIKKAJI: J4.195E
